MNXR184104: reaction in the MetaNetX namespace

Reaction: S-adenosyl-L-homocysteine (MNXM1102167) + H(+) (MNXM1) + CPD-18679 (MNXM744342) = S-adenosyl-L-methionine (MNXM1363767) + CPD-18680 (MNXM744360)
Mass and charge balanced.
Compounds:
- S-adenosyl-L-homocysteine (MNXM1102167; chebi:57856), C14H20N6O5S, charge 0, SMILES NC1=NC=NC2=C1N=CN2[C@@H]1O[C@H](CSCC[C@H]([NH3+])C(=O)[O-])[C@@H](O)[C@H]1O
- H(+) (MNXM1; mnx:PROTON), H, charge 1, SMILES [H+]
- CPD-18679 (MNXM744342; seedM:cpd37048), C86H155O10*6, charge 0, SMILES [*]CCCCCCCCCCCCC[C@@H]([*])C[C@@H](C)C[C@@H](C)C[C@@H](C)C(=O)O[C@H](CCCCCCCCCCCCC[*]C1=CC=C(O[C@@H]2O[C@@H](C)[C@H](O)[C@@H](O)[C@H]2OC)C=C1)C[C@@H](CCCC[C@H](C)[C@@H](C[*])OC)OC(=O)[C@H](C)C[C@H](C)C[C@H](C)C[C@H]([*])CCCCCCCCCCCCC[*]
- S-adenosyl-L-methionine (MNXM1363767; chebi:59789), C15H23N6O5S, charge 1, SMILES C[S+](CC[C@H]([NH3+])C(=O)[O-])C[C@H]1O[C@@H](N2C=NC3=C2N=CN=C3N)[C@H](O)[C@@H]1O
- CPD-18680 (MNXM744360; seedM:cpd37133), C85H153O10*6, charge 0, SMILES [*]CCCCCCCCCCCCC[C@@H]([*])C[C@@H](C)C[C@@H](C)C[C@@H](C)C(=O)O[C@H](CCCCCCCCCCCCC[*]C1=CC=C(O[C@@H]2O[C@@H](C)[C@H](O)[C@@H](O)[C@H]2O)C=C1)C[C@@H](CCCC[C@H](C)[C@@H](C[*])OC)OC(=O)[C@H](C)C[C@H](C)C[C@H](C)C[C@H]([*])CCCCCCCCCCCCC[*]
EC numbers: 2.1.1.M13

The same reaction in each source database:
- ModelSEED rxn41536: S-Adenosyl-L-methionine + CPD-18680 = S-Adenosyl-homocysteine + H+ + CPD-18679
